# Cipralisant maleate (USAN)
KEGG drug D03518
Also called: Perceptin (TN)

[Properties]
- Formula: C14H20N2. C4H4O4
- Exact mass: 332.1736
- Mol weight: 332.39

[Efficacy]
- Nootropic, H3 receptor antagonist

[Targets]
- HRH3

[Pathways of the targets]
- Neuroactive ligand-receptor interaction (hsa04080)

[Class]
- Anti-allergic agent
- DG01557  Histamine receptor antagonist
- DG01556  Histamine receptor H3 antagonist

[Classification]
- Drug groups > Anti-allergic agent > DG01557  Histamine receptor antagonist > DG01556  Histamine receptor H3 antagonist
- Target-based classification of drugs > G Protein-coupled receptors > Rhodopsin family > Histamine > HRH3

[Comment]
- Treatment of attention deficit hyperactive disorders (ADHD), age related memory dysfunction, and other cognitive disorders

[Cross-references]
- CAS: 223420-20-0
- PubChem: 17397652
- LigandBox: D03518
